A KEGG ortholog group

[Reactions catalysed]
ATP + Protoporphyrin + Magnesium cation + H2O <=> ADP + Orthophosphate + Magnesium protoporphyrin + 2 H+ (R03877)

[Pathways]
Porphyrin metabolism (map00860)
Metabolic pathways (map01100)
Biosynthesis of secondary metabolites (map01110)

[Functional classification]
Enzymes > 6. Ligases > 6.6  Forming nitrogen-metal bonds > 6.6.1  Forming coordination complexes > 6.6.1.1  magnesium chelatase

The ortholog described above: magnesium chelatase subunit H
KEGG ortholog K03403
Symbol: chlH, bchH
EC: 6.6.1.1

[Genes in model organisms]
Arabidopsis thaliana (thale cress): GUN5
Oryza sativa japonica (Japanese rice): CHLH
Synechocystis sp. PCC 6803: chlH

[Cross-references]
COG: COG1429
GO: 0016851

[References]
Gibson LC et al. A putative Mg chelatase subunit from Arabidopsis thaliana cv C24. Sequence and transcript analysis of the gene, import of the protein into chloroplasts, and in  situ localization of the transcript and protein. Plant Physiol 111:61-71 (1996) PMID:8685276
